Rab8a (RAB8A, member RAS oncogene family)
Mus musculus, PhosphoSitePlus regulatory sites

Protein type: G protein; G protein, monomeric; G protein, monomeric, Rab; Motility/polarity/chemotaxis; Oncoprotein
UniProt: P55258

Modified sites with a known effect (1):
- T72 phosphorylation: AGQERFRtITTAYYR | domain Ras | process: autophagy, inhibited | PMID 37454104
